Pathway figure: Striking the Target in Wnt-y Conditions: Intervening in Wnt Signaling During Cancer Progression
Paper: Striking the Target in Wnt-y Conditions: Intervening in Wnt Signaling During Cancer Progression. Tura C. Camilli, et al. Biochem Pharmacol. ;80(5):702-711. PMC2897923, Figure 3
Possible Homo sapiens genes, matched automatically to the figure's text: ROR2, STAT3, KISS1, CD44

Caption: Binding of Wnt5A to ROR2 leads to the activation of Ca2+ and PKC, which in turn stabilizes Wnt5A mRNA and increases its secretion. Secreted Wnt5A is presented to the receptor by HSPGs, resulting in a positive feedback loop. The Wnt5A-mediated increase in Ca2+ resluts in an increase in calpain-dependent filamin cleavage as well as activation of calcineurin and NFAT. Increases in PKC are associated with changes in the expression of proteins involved in the promotion of a metastatic phenotype including the upregulation of CD44 and SNAIL, loss of KISS1 and ECAD and establishment of an EMT. Increases in PKC are also associated with an increase in phospho-STAT3, which in melanoma leads to a decrease in melanosomal antigens.
